Network/pathway analyses: KDM1A is directly linked to the androgen receptor signaling pathway (green) and is indirectly linked to the immune response, DNA damage response, and cancer cell cycle pathway, among others
High KDM1A Expression Associated with Decreased CD8+T Cells Reduces the Breast Cancer Survival Rate in Patients with Breast Cancer. Hyung Suk Kim, et al. J Clin Med. 2021 Mar;10(5):1112. PMC7961911, F5

Automatic matches of the figure's words to Homo sapiens gene names (unchecked): DPY30, TXN, HMGB2, MCM4, CLSPN, FOXM1, CDC45, MCM2, PCNA, EXO1, TFRC, HDAC2, ATR, CHEK2, ATM, CDK1, CCNB2, BLM, CCNE1, E2F1, KDM1A, RAN
